MNXR117531: coniferyl-aldehyde dehydrogenase

Reaction: NAD(P) (MNXM137) + (E)-coniferaldehyde (MNXM858) + H2O (WATER) = NAD(P)H (MNXM162231) + (E)-ferulate (MNXM573)
Not balanced or not checked.
Compounds:
- NAD(P) (MNXM137; metacycM:NAD-P-OR-NOP), C21H25N7O14P2*, charge -1, SMILES [*]O[C@@H]1[C@H](O)[C@@H](COP(=O)([O-])OP(=O)([O-])OC[C@H]2O[C@@H]([N+]3=CC=CC(C(N)=O)=C3)[C@H](O)[C@@H]2O)O[C@H]1N1C=NC2=C(N)N=CN=C21
- (E)-coniferaldehyde (MNXM858; chebi:16547), C10H10O3, charge 0, SMILES COC1=CC(/C=C/C=O)=CC=C1O
- H2O (WATER; mnx:WATER), H2O, charge 0, SMILES [H]O[H]
- NAD(P)H (MNXM162231; metacycM:NADH-P-OR-NOP), C21H26N7O14P2*, charge -2, SMILES [*]O[C@@H]1[C@H](O)[C@@H](COP(=O)([O-])OP(=O)([O-])OC[C@H]2O[C@@H](N3C=CCC(C(N)=O)=C3)[C@H](O)[C@@H]2O)O[C@H]1N1C=NC2=C1N=CN=C2N
- (E)-ferulate (MNXM573; chebi:29749), C10H9O4, charge -1, SMILES COC1=CC(/C=C/C(=O)[O-])=CC=C1O
EC numbers: 1.2.1.68 (coniferyl-aldehyde dehydrogenase)

The same reaction in each source database:
- MetaCyc RXN-1241: coniferaldehyde + NAD(P)+ + H2O => ferulate + NAD(P)H + 2 H+
- ModelSEED rxn22875 (coniferyl-aldehyde dehydrogenase; RXN-1241.c; coniferyl aldehyde:NAD(P) oxidoreductase; coniferyl aldehyde:NAD(P)+ oxidoreductase): H2O + Ferulaldehyde + NAD-P-OR-NOP = 2 H+ + Ferulate + NADH-P-OR-NOP
